Reactions and enzymes of one metabolic pathway
- ADP-ribose 1''-phosphate phosphatase (EC 3.1.3.84) [Saccharomyces cerevisiae S288C POA1, YMR087W]: ADP-D-ribose 1''-phosphate + H2O = ADP-D-ribose + phosphate
   note: natural substrates
   ids: MetaCyc RXN-10034; BRENDA BR49619
- tRNA-intron lyase (EC 4.6.1.16) [Homo sapiens TSEN2, TSEN34; Mus musculus Tsen2, Tsen34; Saccharomyces cerevisiae S288C SEN2, SEN34; Arabidopsis thaliana SEN1, SEN2]: polycistronic tRNA precursor = 5'-half-tRNA molecule with a 2,3'-cyclic phosphate end + 3'-half-tRNA molecule with a 5'-OH end + tRNA intron with a 2,3'-cyclic phosphate and a 5'-hydroxyl terminus
   note: natural substrates, generic, polymer, nucleotide
   ids: MetaCyc 3.1.27.9-RXN
- no enzyme assigned: 5'-half-tRNA molecule with a 2,3'-cyclic phosphate end + H2O = 5' half-tRNA molecule with a 2' phosphate on its 3' end + H+
   note: natural substrates, nucleotide
   ids: MetaCyc RXN-17939
- no enzyme assigned: ATP + 3'-half-tRNA molecule with a 5'-OH end = 3' half-tRNA molecule with a phosphate on its 5' end + ADP + H+
   note: natural substrates, nucleotide
   ids: MetaCyc RXN-17940
-  (EC 6.5.1): 5' half-tRNA molecule with a 2' phosphate on its 3' end + 3' half-tRNA molecule with a phosphate on its 5' end + ATP = 2'-phospho-[ligated tRNA] + AMP + diphosphate
   note: natural substrates, nucleotide
   ids: MetaCyc RXN-17941
- 2'-phosphotransferase (EC 2.7.1.160) [Homo sapiens TRPT1; Mus musculus Trpt1; Saccharomyces cerevisiae S288C TPT1]: 2'-phospho-[ligated tRNA] + NAD+ = spliced tRNA + ADP ribose 1',2''-cyclic phosphate + nicotinamide
   note: natural substrates, nucleotide
   ids: MetaCyc 2.7.1.160-RXN
- no enzyme assigned;  (EC 3.1.4): ADP ribose 1',2''-cyclic phosphate + H2O = H+ + ADP ribose 1''-phosphate
   note: natural substrates
   ids: MetaCyc RXN-12055; SABIO-RK 12162
Gene names in square brackets are Swiss-Prot proteins with that EC number.

Pathway: tRNA splicing I (MetaCyc pathway; reactions matched in BKMS-react)